Organism: Escherichia coli O9:H4 (strain HS)

Sub-pathway: UDP-4-deoxy-4-formamido-beta-L-arabinose from UDP-alpha-D-glucuronate
Step 1 of 3: Bifunctional polymyxin resistance protein ArnA, gene arnA (EcHS_A2400), UniProt A8A2C2, EC 2.1.2.13, 1.1.1.305
  UDP-alpha-D-glucuronate + NAD(+) = UDP-beta-L-threo-pentopyranos-4-ulose + CO2 + NADH [RHEA:24702]
  UDP-4-amino-4-deoxy-beta-L-arabinose + (6R)-10-formyltetrahydrofolate = UDP-4-deoxy-4-formamido-beta-L-arabinose + (6S)-5,6,7,8-tetrahydrofolate + H(+) [RHEA:24706]
  Function: Bifunctional enzyme that catalyzes the oxidative decarboxylation of UDP-glucuronic acid (UDP-GlcUA) to UDP-4-keto-arabinose (UDP-Ara4O) and the addition of a formyl group to UDP-4-amino-4-deoxy-L-arabinose (UDP-L-Ara4N) to form UDP-L-4-formamido-arabinose (UDP-L-Ara4FN). The modified arabinose is attached to lipid A and is required for resistance to polymyxin and cationic antimicrobial peptides.
  Evidence for the pathway: by sequence model
Step 2 of 3: UDP-4-amino-4-deoxy-L-arabinose--oxoglutarate aminotransferase, gene arnB (EcHS_A2398), UniProt A8A2C0, EC 2.6.1.87
  UDP-4-amino-4-deoxy-beta-L-arabinose + 2-oxoglutarate = UDP-beta-L-threo-pentopyranos-4-ulose + L-glutamate [RHEA:24710]
  Cofactors: pyridoxal 5'-phosphate
  Function: Catalyzes the conversion of UDP-4-keto-arabinose (UDP-Ara4O) to UDP-4-amino-4-deoxy-L-arabinose (UDP-L-Ara4N). The modified arabinose is attached to lipid A and is required for resistance to polymyxin and cationic antimicrobial peptides.
  Evidence for the pathway: by sequence model
Step 3 of 3: Bifunctional polymyxin resistance protein ArnA, gene arnA (EcHS_A2400), UniProt A8A2C2, EC 2.1.2.13, 1.1.1.305
  UDP-alpha-D-glucuronate + NAD(+) = UDP-beta-L-threo-pentopyranos-4-ulose + CO2 + NADH [RHEA:24702]
  UDP-4-amino-4-deoxy-beta-L-arabinose + (6R)-10-formyltetrahydrofolate = UDP-4-deoxy-4-formamido-beta-L-arabinose + (6S)-5,6,7,8-tetrahydrofolate + H(+) [RHEA:24706]
  Function: Bifunctional enzyme that catalyzes the oxidative decarboxylation of UDP-glucuronic acid (UDP-GlcUA) to UDP-4-keto-arabinose (UDP-Ara4O) and the addition of a formyl group to UDP-4-amino-4-deoxy-L-arabinose (UDP-L-Ara4N) to form UDP-L-4-formamido-arabinose (UDP-L-Ara4FN). The modified arabinose is attached to lipid A and is required for resistance to polymyxin and cationic antimicrobial peptides.
  Evidence for the pathway: by sequence model

Pathway: UDP-4-deoxy-4-formamido-beta-L-arabinose biosynthesis (nucleotide-sugar biosynthesis) in Escherichia coli O9:H4 (strain HS).
